Automatic matches of the figure's words to Homo sapiens gene names (unchecked): RAMP3, RAMP1, FZD4, NMUR1, LPAR3, LGR6, MRGPRX3, MRGPRX4, GPR151, OXER1, GPRC6A, MRGPRX1, VN1R17P, GPR166P, GRM1, GRM2, GRM3, GRM4, GRM5, GRM6, GRM7, GRM8, CASR, GABBR1, GABBR2, GPR156, GPR158, GPR179, GPRC5A, GPRC5B, GPRC5C, GPRC5D

Caption: Four major roles that have been reported for RAMPs: 1. RAMPs enable the forward-trafficking of some GPCRs to the cell surface. 2. RAMPs can alter GPCR pharmacology, switching ligand selectivity for some GPCRs. 3. RAMPs can influence coupling to GPCR signaling pathways. 4. RAMPs may alter the trafficking pathway of some GPCRs from the cell surface, with different RAMPs controlling receptor fate through recycling or degradative pathways.
Paper: RAMPs (Receptor-Activity Modifying Proteins): New Insights and Roles. Debbie L. Hay, et al. Annu Rev Pharmacol Toxicol. ;56:469-487. PMC5559101, F1
Pathway figure: RAMPs (Receptor-Activity Modifying Proteins): New Insights and Roles
